TRAFs in canonical and non-canonical NFKB signaling pathways
Role of TRAFs in Signaling Pathways Controlling T Follicular Helper Cell Differentiation and T Cell-Dependent Antibody Responses. Christophe Pedros, et al. Front Immunol. 2018;9:2412. PMC6204373, F2

Role of TRAFs in the canonical and non-canonical NF-κB signaling pathways. NF-κB can be activated via the canonical or non-canonical signaling pathways. The canonical pathway is controlled by TAK1 kinase activation, which activates the IKK complex and leads to ubiquitylation and proteasomal degradation of IκB family members, resulting in the release and nuclear translocation of NF-kB1/p50–RelA/p65 and NF-κB1/p50–c-Rel dimers. RelA/p65 is dispensable for TFH differentiation but c-Rel regulates the expression of IL-21 and CD40L and is required for TFH differentiation. TRAF2 and−6 favor IKK complex activation by TAK1 and TRAF1 and−5 are required for optimal IκB degradation. The activation of the non-canonical NF-κB pathway depends on the NF-κB-inducing kinase NIK. NIK can phosphorylate and activate IKKα, which in turn promotes p100 processing to generate NF-κB2/p52 and allows nuclear translocation of NF-κB2/p52 and RelB. In the absence of activating signals, constitutive ubiquitylation and degradation of NIK ensures repression of the non-canonical NF-κB pathway. NIK deficiency in T cells does not impact TFH differentiation. TRAFs regulate the non-canonical NF-κB pathway by modulating NIK expression levels: TRAF6 is involved in transcriptional regulation of Nik whereas TRAF2 and−3 contribute to its degradation. TRAF1 restrains the non-canonical NF-κB pathway activation by inhibiting p100 processing.

Possible Homo sapiens genes, matched automatically to the figure's text: RELB, TRAF2, TRAF3, TRAF6, TRAF5, TRAF1
